The Ras-Raf-MEK-ERK1/2 MAP kinase pathway
From basic research to clinical development of MEK1/2 inhibitors for cancer therapy. Christophe Frémin, et al. J Hematol Oncol. 2010;3:8-8. PMC2830959, Figure 1

Schematic representation of the Ras-Raf-MEK-ERK1/2 MAP kinase pathway. The figure shows the cascade of activation of the MAP kinases ERK1/ERK2 mediated by growth factor binding to receptor tyrosine kinases. See text for details. GF, growth factor; RTK, receptor tyrosine kinase.
